A KEGG ortholog group

Pathways:
  Quorum sensing (map02024)

Functional classification:
  KEGG Orthology (KO) > Brite Hierarchies > RNA family > Non-coding RNAs
  Non-coding RNAs > Other prokaryotic RNA > Small regulatory RNA

Name of this ortholog: small regulatory RNA RNAIII
KEGG ortholog K20554
Symbol: rnaIII

References:
  Morfeldt E et al. Activation of alpha-toxin translation in Staphylococcus aureus by the trans-encoded antisense RNA, RNAIII. EMBO J 14:4569-77 (1995) PMID:7556100
